EC 1.13.11.79: aerobic 5,6-dimethylbenzimidazole synthase (BRENDA)
Synonyms: BluB, bluB/cobT2, DMB-synthase
KEGG pathways: Riboflavin metabolism
MetaCyc pathways: 5,6-dimethylbenzimidazole biosynthesis I (aerobic)
BRENDA pathways: vitamin B12 metabolism

Gray, M.J.; Escalante-Semerena, J.C. Single-enzyme conversion of FMNH2 to 5,6-dimethylbenzimidazole, the lower ligand of B12 (2007), Proc. Natl. Acad. Sci. USA, 104, 2921-2926.
Organisms: Rhodospirillum rubrum
Protein: Rru_A3536 (Q2RNG5)
Substrates and products: FMNH2 + NADH + H+ + O2 + H2O -> 5,6-dimethylbenzimidazole + D-erythrose 4-phosphate + NAD+ + ?
Function: physiological function (enzyme deletion mutant is unable to convert Mg-protoporphyrin IX monomethyl ester into protochlorophyllide, mutant starin grows poorly under anoxic photoheterotrophic conditions)
Subunits: dimer (2 * 23900, calculated)
Molecular weight: 23900 Da (2 * 23900, calculated); 47000 Da (gel filtration)

Taga, M.; Larsen, N.; Howard-Jones, A.; Walsh, C.; Walker, G. BluB cannibalizes flavin to form the lower ligand of vitamin B12 (2007), Nature, 446, 449-453.
Organisms: Sinorhizobium meliloti
Substrates and products: FMNH2 + NADH + H+ + O2 -> 5,6-dimethylbenzimidazole + D-erythrose 4-phosphate + NAD+ + ?; FMNH2 + NADPH + H+ + O2 <=> 5,6-dimethylbenzimidazole + D-erythrose 4-phosphate + NADP+ + ?
Inhibitors (-): FMNH2
Ki: 0.231 mM for FMNH2 (pH 7.5, 22C)
KM: 0.064 mM for FMNH2 (pH 7.5, 22C); 4.4 mM for NADPH (pH 7.5, 22C); 5.1 mM for NADH (pH 7.5, 22C)
kcat: 0.002 s-1 for NADPH (pH 7.5, 22C); 0.002 s-1 for NADH (pH 7.5, 22C); 0.018 s-1 for FMNH2 (pH 7.5, 22C)
Names used: BluB

Campbell, G.; Taga, M.; Mistry, K.; Lloret, J.; Anderson, P.; Roth, J.; Walker, G. Sinorhizobium meliloti bluB is necessary for production of 5,6-dimethylbenzimidazole, the lower ligand of B12 (2006), Proc. Natl. Acad. Sci. USA, 103, 4634-4639.
Organisms: Sinorhizobium meliloti
Function: physiological function (a Tn5 insertion mutant is unable to grow in minimal media and fails to establish a symbiosis with alfalfa. Effect can be rescued by addition of vitamin B12 or of 5,6-dimethylbenzimidazole. Mutant does not produce cobalamin unless 5,6-dimethylbenzimidazole is supplied)

Wang, X.L.; Quan, J.M. Intermediate-assisted multifunctional catalysis in the conversion of flavin to 5,6-dimethylbenzimidazole by BluB: a density functional theory study (2011), J. Am. Chem. Soc., 133, 4079-4091.
Organisms: Sinorhizobium meliloti
Reaction and mechanism: FMNH2 + O2 = 5,6-dimethylbenzimidazole + D-erythrose 4-phosphate + other product(s) (intermediate-assisted reaction mechanism in multifunctional catalysis, conversion of FMNH2 to 5,6-dimethylbenzimidazole proceeds via more than 14 steps in two distinct stages, modeling, analysis of crystal structure and geometry optimization, detailed overview)
Natural substrates and products: FMNH2 + NADH + H+ + O2 + alloxan -> 5,6-dimethylbenzimidazole + D-erythrose 4-phosphate + NAD+ + dialuric acid
Substrates and products: FMNH2 + NADH + H+ + O2 + alloxan -> 5,6-dimethylbenzimidazole + D-erythrose 4-phosphate + NAD+ + dialuric acid (in the first stage, BluB catalyzes the incorporation of dioxygen, and the fragmentation of the isoalloxazine ring of FMNH2 to form alloxan and the ribityl dimethylphenylenediimine. In the second stage, BluB exploits alloxan as a multifunctional cofactor, such as a proton donor, a proton acceptor, and a hydride acceptor, to catalyze the remaining no fewer than 10 steps of the reaction. The retro-aldol cleavage of the C1'-C2' bond of intermediate ribityl dimethylphenylenediimine is the rate-determining step, active site model of BluB, overview. The highly conserved residue Asp32 plays critical roles in multiple steps of the conversion by serving as a proton acceptor or a proton shuttle, and another conserved residue Ser167 plays its catalytic role mainly in the rate-determining step by stabilizing the protonated retro-aldol precursor. Formation of peroxyflavin intermediate, overview)
Cofactors: NADH
Names used: BluB

Collins, H.F.; Biedendieck, R.; Leech, H.K.; Gray, M.; Escalante-Semerena, J.C.; McLean, K.J.; Munro, A.W.; Rigby, S.E.; Warren, M.J.; Lawrence, A.D. Bacillus megaterium has both a functional BluB protein required for DMB synthesis and a related flavoprotein that forms a stable radical species (2013), PLoS ONE, 8, e55708.
Organisms: Priestia megaterium, Rhodobacter capsulatus
Natural substrates and products: FMNH2 + O2 -> 5,6-dimethylbenzimidazole + D-erythrose 4-phosphate + urea + ? [Priestia megaterium, Rhodobacter capsulatus]
Subunits: x * 25000, SDS-PAGE [Rhodobacter capsulatus]; x * 27300, SDS-PAGE [Priestia megaterium]
Molecular weight: 25000 Da (x * 25000, SDS-PAGE) [Rhodobacter capsulatus]; 27300 Da (x * 27300, SDS-PAGE) [Priestia megaterium]
Cloning: expressed in Salmonella enterica strain JE9385 and in Escherichia coli [Priestia megaterium, Rhodobacter capsulatus]
Purification: metal affinity chromatography [Priestia megaterium, Rhodobacter capsulatus]
Names used: BluB [Priestia megaterium, Rhodobacter capsulatus]; DMB-synthase [Priestia megaterium, Rhodobacter capsulatus]

Yu, T.Y.; Mok, K.C.; Kennedy, K.J.; Valton, J.; Anderson, K.S.; Walker, G.C.; Taga, M.E. Active site residues critical for flavin binding and 5,6-dimethylbenzimidazole biosynthesis in the flavin destructase enzyme BluB (2012), Protein Sci., 21, 839-849.
Organisms: Sinorhizobium meliloti
Protein: bluB (Q92PC8) (gene bluB)
Natural substrates and products: FMNH2 + NADH + H+ + O2 -> 5,6-dimethylbenzimidazole + D-erythrose 4-phosphate + NAD+ + ? (product: 5,6-dimethylbenzimidazole is the lower axial ligand of vitamin B12, i.e. cobalamin)
Substrates and products: FMNH2 + NADH + H+ + O2 -> 5,6-dimethylbenzimidazole + D-erythrose 4-phosphate + NAD+ + ? (BluB fragments a flavin isoalloxazine ring)
Cofactors: NADH
KM: FMN/FMNH2 dissociation constants and free energy of binding of wild-type and mutant enzymes, overview
Function: identification of catalytic residues involved in the reaction, mutational analysis, overview. The enzyme shows interactions with the phosphate group and ribityl tail of FMN
Variants: A156V (site-directed mutagenesis, inactive mutant); D32N (site-directed mutagenesis, the mutant shows highly reduced activity compared to the wild-type enzyme); D32N/S167G (site-directed mutagenesis, the mutant shows no activity); E78K (site-directed mutagenesis, the mutant is not soluble); G110S (site-directed mutagenesis, the mutant shows no 5,6-dimethylbenzimidazole forming activity); G133S (site-directed mutagenesis, the mutant shows no 5,6-dimethylbenzimidazole forming activity); G193D (site-directed mutagenesis, inactive mutant); G61D (site-directed mutagenesis, the mutant shows no 5,6-dimethylbenzimidazole forming activity); M140I (site-directed mutagenesis, the mutant shows highly reduced activity compared to the wild-type enzyme); M94I (site-directed mutagenesis, the mutant shows reduced activity compared to the wild-type enzyme); P202L (site-directed mutagenesis, the mutant shows no 5,6-dimethylbenzimidazole forming activity); P65L (site-directed mutagenesis, inactive mutant); R30C (site-directed mutagenesis, the mutant shows no 5,6-dimethylbenzimidazole forming activity); R30H (site-directed mutagenesis, the mutant shows no 5,6-dimethylbenzimidazole forming activity); S167G (site-directed mutagenesis, the mutant shows higly reduced activity compared to the wild-type enzyme)
Cloning: gene bluB, genotyping
Names used: BluB; flavin destructase; flavin destructase enzyme

Ealick, S.; Begley, T. Biochemistry: Molecular cannibalism (2007), Nature, 446, 387-389.
Organisms: Sinorhizobium meliloti
Natural substrates and products: FMNH2 + O2 -> 5,6-dimethylbenzimidazole + ? (FMNH2 reacts with oxygen to yield flavin hydroperoxide, which then undergoes a ring expansion with loss of a water molecule to produce intermediate A. This disintegrates further as a result of four hydrolysis reactions in which it is attacked by water molecules. The resulting diaminobenzene product undergoes two oxidation reactions, to form 5,6-dimethylbenzimidazole)
Names used: BluB

Deptula, P.; Kylli, P.; Chamlagain, B.; Holm, L.; Kostiainen, R.; Piironen, V.; Savijoki, K.; Varmanen, P. BluB/CobT2 fusion enzyme activity reveals mechanisms responsible for production of active form of vitamin B12 by Propionibacterium freudenreichii (2015), Microb. Cell Fact., 14, 186 .
Organisms: Propionibacterium freudenreichii subsp. shermanii, Propionibacterium freudenreichii subsp. shermanii DSM 4902
Protein: bluB (D7GJ95) [Propionibacterium freudenreichii subsp. shermanii, Propionibacterium freudenreichii subsp. shermanii DSM 4902]
Substrates and products: FMNH2 + O2 -> 5,6-dimethylbenzimidazole + D-erythrose 4-phosphate + other product(s) [Propionibacterium freudenreichii subsp. shermanii, Propionibacterium freudenreichii subsp. shermanii DSM 4902]
Function: metabolism (BluB/CobT2 is the crucial enzyme in the B12 biosynthetic pathway of Propionibacterium freudenreichii) [Propionibacterium freudenreichii subsp. shermanii]; physiological function (the enzyme is involved in production of vitamin B12, a prerequisite for attempts to naturally fortify foods with B12 by microbial fermentation. Active vitamin B12 is distinguished from the pseudovitamin by the presence of 5,6-dimethylbenzimidazole (DMBI) as the lower ligand. Fusion enzyme BluB/CobT2 is efficient in metabolite channeling, and the enzymes' inability to react with adenine, a lower ligand present in the pseudovitamin, reveals a mechanism favoring the production of the active form of the vitamin, requirement of oxygen for DMBI synthesis, since the organism does not synthesize cobalamin. BluB is responsible for the formation of DMBI from FMNH2 in the presence of oxygen, BluB/CobT2 activates DMBI into alpha-RP in the presence of NaMN) [Propionibacterium freudenreichii subsp. shermanii]
pH optimum: 8.5 [Propionibacterium freudenreichii subsp. shermanii]
Cloning: gene bluB/cobT2, a natural fusion gene coding for a predicted phosphoribosyltransferase/nitroreductase, sequence comparisons, recombinant expression of HaloTag-tagged enzyme in Escherichia coli strain KRX [Propionibacterium freudenreichii subsp. shermanii]
Purification: recombinant HaloTag-tagged enzyme from Escherichia coli strain KRX [Propionibacterium freudenreichii subsp. shermanii]
Names used: BluB [Propionibacterium freudenreichii subsp. shermanii]; bluB/cobT2 [Propionibacterium freudenreichii subsp. shermanii]

Hazra, A.; Ballou, D.; Taga, M. Unique biochemical and sequence features enable BluB to destroy flavin and distinguish BluB from the flavin monooxygenase superfamily (2018), Biochemistry, 57, 1748-1757 .
Organisms: Sinorhizobium meliloti
Natural substrates and products: FMNH2 + O2 -> 5,6-dimethylbenzimidazole + D-erythrose 4-phosphate + dialiric acid + pyrimidinetrione + alloxan (the rate of formation of the intermediate product unprotonated C4a-peroxyflavin is influenced by substitutions at C8 of FMN)
Variants: D32N (the mutant is specifically impaired in the flavin destruction phase of the reaction of the wild type enzyme); G61D (catalytically deficient mutant); M94I (catalytically deficient mutant); S167G (the mutant is specifically impaired in the flavin destruction phase of the reaction of the wild type enzyme)
Names used: BluB; flavin destructase

Walworth, N.; Lee, M.; Suffridge, C.; Qu, P.; Fu, F.; Saito, M.; Webb, E.; Sanudo-Wilhelmy, S.; Hutchins, D. Functional genomics and phylogenetic evidence suggest genus-wide cobalamin production by the globally distributed marine nitrogen fixer Trichodesmium (2018), Front. Microbiol., 9, 189 .
Organisms: Trichodesmium sp.
Natural substrates and products: FMNH2 + O2 -> 5,6-dimethylbenzimidazole + ?
Function: metabolism (the enzyme gene is required for aerobic 5,6-dimethylbenzimidazole synthesis for cobalamin production)
Names used: BluB